2-chloroacrylate degradation I

Source: MetaCyc pathway diagram

Processes:
1. 2-chloroacrylate + NADPH + H+ => NADP+ + (S)-2-chloropropanoate
   catalysed by: 2-haloacrylate reductase
2. (S)-2-chloropropanoate + H2O => chloride + (R)-lactate + H+
   catalysed by: S-2-haloacid dehalogenase
3. (R)-lactate + UQ [plasma membrane] => pyruvate + UQH2 [plasma membrane]
   catalysed by: Dld [plasma membrane] (needs or is activated by FAD [plasma membrane], a phospholipid [plasma membrane]) (inhibited by oxalate [plasma membrane], oxamate [plasma membrane], 2-hydroxy-3-butynoate [plasma membrane])

Identifier: PWY-7425
